Organism: Koribacter versatilis (strain Ellin345)

Sub-pathway: 5-amino-1-(5-phospho-D-ribosyl)imidazole from N(2)-formyl-N(1)-(5-phospho-D-ribosyl)glycinamide
Step 1 of 2: Phosphoribosylformylglycinamidine synthase subunit PurQ, gene purQ (Acid345_2235), UniProt Q1IPG4, EC 6.3.5.3, 3.5.1.2
  N(2)-formyl-N(1)-(5-phospho-beta-D-ribosyl)glycinamide + L-glutamine + ATP + H2O = 2-formamido-N(1)-(5-O-phospho-beta-D-ribosyl)acetamidine + L-glutamate + ADP + phosphate + H(+) [RHEA:17129]
  L-glutamine + H2O = L-glutamate + NH4(+) [RHEA:15889]
  Location: Cytoplasm
  Function: Part of the phosphoribosylformylglycinamidine synthase complex involved in the purines biosynthetic pathway. Catalyzes the ATP-dependent conversion of formylglycinamide ribonucleotide (FGAR) and glutamine to yield formylglycinamidine ribonucleotide (FGAM) and glutamate. The FGAM synthase complex is composed of three subunits. PurQ produces an ammonia molecule by converting glutamine to glutamate. PurL transfers the ammonia molecule to FGAR to form FGAM in an ATP-dependent manner. PurS interacts with PurQ and PurL and is thought to assist in the transfer of the ammonia molecule from PurQ to PurL.
  Evidence for the pathway: by sequence model

Pathway: IMP biosynthesis via de novo pathway (purine metabolism) in Koribacter versatilis (strain Ellin345).
